Phosphocreatine <=> Creatinine + Orthophosphate
KEGG reaction R07420

Equation
Phosphocreatine <=> Creatinine + Orthophosphate

Compounds
* Orthophosphate (C00009, H3PO4)
* Creatinine (C00791, C4H7N3O)
* Phosphocreatine (C02305, C4H10N3O5P)

Substrate-product pairs
* Creatinine / Phosphocreatine (RC01854)

Pathways
* Arginine and proline metabolism (map00330)
* Metabolic pathways (map01100)

Modules
* Creatine pathway (M00047)

Comment
* Non-enzymatic reaction
